Pathway figure: Inhibition of myostatin and related signaling pathways for the treatment of muscle atrophy in motor neuron diseases
Paper: Inhibition of myostatin and related signaling pathways for the treatment of muscle atrophy in motor neuron diseases. Elena Abati, et al. Cell Mol Life Sci. 2022;79(7):374. PMC9213329, F2

Caption: Myostatin muscle pathway. The binding of myostatin or, alternatively, activin, to muscle activin receptor type IIB (ActRIIB) results in its dimerization and, subsequently, in the activation of type I activin receptor transmembrane kinases ALK4 or ALK5. Consequently, the Smad2/Smad3 complex is phosphorylated, and the Smad4 component is recruited. The Smad complex enters the nucleus, where it acts as transcriptional activator of downstream genes involved in muscle wasting. Furthermore, the activation of the transmembrane activin receptor leads to the downregulation of AKT, which is involved in FOXO phosphorylation. Dephosphorylated FOXO translocates into the nucleus, and up-regulates the transcription of MuRF1 and Atrogin1. Muscle proteins, which are ubiquitinated by MuRF1 and Atrogin1, are subsequently catabolized by proteasomes, thus resulting in muscle atrophy. Simultaneously, myostatin is involved in glucose homeostasis regulation, likely by reducing the protein levels of glucose transporter 1 (GLUT1) and 4 (GLUT4)
